A drug

## Properties
  Formula: C11H14ClN3O3S
  Exact mass: 303.0444
  Mol weight: 303.77

## Efficacy
  Antidiabetic, Hypoglycemic, Sulfonylurea receptor agonist

## Targets
  ABCC8 (SUR1)

## Pathways of the targets
  ABC transporters (hsa02010)
  Insulin secretion (hsa04911)
  Type II diabetes mellitus (hsa04930)

## Class
  Antidiabetic agent
  DG01508  Sulfonylurea receptor agonist
  DG01734  Sulfonylurea
  DG02044  Hypoglycemic agent
  DG01734  Sulfonylurea

This drug is Glyclopyramide (JAN/INN).
KEGG drug D01799
Also called: Deamelin-S (TN)

## Classification
  Drug groups > Antidiabetic agent > DG01508  Sulfonylurea receptor agonist > DG01734  Sulfonylurea
  Drug groups > Antidiabetic agent > DG02044  Hypoglycemic agent > DG01734  Sulfonylurea
  Target-based classification of drugs > Transporters > ABC transporters > ABCC subfamily > ABCC8 (SUR1)

## Comment
  Sulfonylurea

## Cross-references
  CAS: 631-27-6
  PubChem: 7848861
  ChEBI: 31658
  LigandBox: D01799
  J-GLOBAL: J3.312J
